An enzyme

Name of this enzyme: Transferred to 3.4.23.21
EC 3.4.99.25
Class: Hydrolases > Acting on peptide bonds (peptidases) > Endopeptidases of unknown catalytic mechanism (sub-subclass is currently empty)

Comment
Transferred entry: trametes acid proteinase. Now EC 3.4.23.21, rhizopuspepsin

History
EC 3.4.99.25 created 1972, deleted 1978 [transferred to EC 3.4.23.6, deleted 1992]
